Curated chemical-gene interactions, Comparative Toxicogenomics Database
Organism: Homo sapiens

The compound binds to protein:
- ALDH3B1 (PMID 20699116)

Interactions in context:
- ALDH1A1 protein results in increased oxidation of the compound (PMID 25450233)
- [ALDH1A1 protein results in increased oxidation of the compound] results in increased chemical synthesis of [4-nitrophenol co-treated with Acetic Acid] (PMID 25450233)
- ALDH2 protein results in increased hydrolysis of the compound (PMID 21349255)
- daidzin inhibits the reaction [ALDH2 protein results in increased hydrolysis of the compound] (PMID 21349255)
- ALDH3A1 protein results in increased hydrolysis of the compound (PMID 21349255)
- CA2 protein results in increased metabolism of the compound (PMID 16858005)
- CEL protein affects the metabolism of the compound (PMID 11592731)
- Aripiprazole inhibits the reaction [CES1 protein results in increased hydrolysis of the compound] (PMID 20097249)
- CES1 gene mutant form results in decreased metabolism of the compound (PMID 18485328)
- CES1 protein binds to and results in increased hydrolysis of the compound (PMID 16282638)
- CES1 protein results in increased hydrolysis of the compound (PMID 10518925, 20097249)
- [CES1 protein results in increased hydrolysis of the compound] which results in increased chemical synthesis of 4-nitrophenol (PMID 20097249)
- CES1 protein results in increased metabolism of the compound (PMID 18485328)
- Fluoxetine inhibits the reaction [CES1 protein results in increased hydrolysis of the compound] (PMID 20097249)
- Perphenazine inhibits the reaction [CES1 protein results in increased hydrolysis of the compound] (PMID 20097249)
- Thioridazine inhibits the reaction [CES1 protein results in increased hydrolysis of the compound] (PMID 20097249)
- CES3 protein results in increased hydrolysis of the compound (PMID 10518925)
- PON1 protein results in increased hydrolysis of the compound (PMID 21382471)

Compound: 4-nitrophenyl acetate (MeSH C008642)
